KITLG
Organism: Homo sapiens
Identifier: P21583
Protein name: Kit ligand

Regulation collected from pathway and interaction resources:
KIT (Mast/stem cell growth factor receptor Kit) acts on KITLG [BioGRID, CancerCellMap, CellCall, Cui2007, HINT, HPRD, Lit-BM-17, NetPath, PhosphoPoint, SPIKE, Wang; PMID 1375232, 7680037, 1379243, 17662946, 36943885]
Signalling regulators without a cited paper, each activates KITLG: ABL1, ERBB4, IL2RA, JAK1, JAK2 [KEGG]; EGFR [CellCall, KEGG]; MYB, PTH [Wang]
Signalling regulators without a cited paper, each inhibits KITLG: CISH, GPSM3, IGFBP3 [KEGG]; PRKCA, PRKCB, PRKCE, PRKCZ, PTPN11, PTPN6 [Wang]
JUN (Transcription factor Jun) induces transcription of KITLG [CytReg, ExTRI; PMID 15464728, 17145782, 7521696]
NFKB1 complex induces transcription of KITLG [CytReg, ExTRI; PMID 14563684, 19197368]
NFKB1+NFKB2 complex induces transcription of KITLG [CytReg, ExTRI; PMID 14563684, 19197368]
NFKB1+REL complex induces transcription of KITLG [CytReg, ExTRI; PMID 14563684, 19197368]
NFKB1+RELA complex induces transcription of KITLG [CytReg, ExTRI; PMID 14563684, 19197368]
NFKB1+RELB complex induces transcription of KITLG [CytReg, ExTRI; PMID 14563684, 19197368]
NFKB2 complex induces transcription of KITLG [CytReg, ExTRI; PMID 14563684, 19197368]
NFKB2+REL complex induces transcription of KITLG [CytReg, ExTRI; PMID 14563684, 19197368]
NFKB2+RELA complex induces transcription of KITLG [CytReg, ExTRI; PMID 14563684, 19197368]
NFKB2+RELB complex induces transcription of KITLG [CytReg, ExTRI; PMID 14563684, 19197368]
REL complex induces transcription of KITLG [CytReg, ExTRI; PMID 14563684, 19197368]
RELA complex induces transcription of KITLG [CytReg, ExTRI; PMID 14563684, 19197368]
RELA (Transcription factor p65) induces transcription of KITLG [CytReg, ExTRI; PMID 14563684, 19197368]
RELA+RELB complex induces transcription of KITLG [CytReg, ExTRI; PMID 14563684, 19197368]
RELB complex induces transcription of KITLG [CytReg, ExTRI; PMID 14563684, 19197368]
REL+RELA complex induces transcription of KITLG [CytReg, ExTRI; PMID 14563684, 19197368]
REL+RELB complex induces transcription of KITLG [CytReg, ExTRI; PMID 14563684, 19197368]
AR (Androgen receptor) regulates transcription of KITLG [HTRIdb; PMID 20610535]
FOXO1 (Forkhead box protein O1) represses transcription of KITLG [TFactS; PMID 19896444]
FOXO3 (Forkhead box protein O3) represses transcription of KITLG [TFactS; PMID 19896444]
HIF1A (Hypoxia-inducible factor 1-alpha) induces transcription of KITLG [CytReg, DoRothEA-A, ExTRI, HTRI, HTRIdb, TFe, DoRothEA confidence A; PMID 18339685]
HMGA1 (High mobility group protein HMG-I/HMG-Y) induces transcription of KITLG [SIGNOR; PMID 15378028]
STAT1 (Signal transducer and activator of transcription 1-alpha/beta) induces transcription of KITLG [ExTRI, KEGG, PAZAR, DoRothEA confidence D; PMID 7796811]
Transcription factors without a cited paper, each regulates transcription of KITLG: GATA3 [KEGG, PAZAR, DoRothEA confidence D]
Binding partners, no direction known: BCL2L1 [KEGG]; CCND1 [KEGG]; CSF2 [Cui2007, HPRD, Wang; PMID 12421569]; EPHB2 [KEGG]; FLT3 [Cui2007, Wang]; FOXP3 [KEGG]; GSK3B [KEGG]; IL2 [KEGG]; IL2RA [KEGG]; IL3 [Cui2007, Wang]; IL4 [KEGG]; IL4R [KEGG]; KITLG [BioGRID, HINT, HPRD, Lit-BM-17, NetPath, SPIKE; PMID 10884405, 8626683, 10880433, 17662946, 36943885, 7680037]; MAPK1 [KEGG]; MTOR [KEGG]; PGR [KEGG]; PIM2 [KEGG]; TMEM37 [KEGG]

Intercellular roles and location: cell surface, cell surface ligand, extracellular, intracellular, ligand, plasma membrane, plasma membrane transmembrane, secreted, transmembrane
SIGNOR pathways: Acute Myeloid Leukemia; Malignant Melanoma
NetPath pathways: Kit Receptor